Phospholipid metabolism in Lactococcus lactis subsp. lactis (strain IL1403) (Streptococcus lactis)

Class: Lipid metabolism

Member: Phosphate acyltransferase, gene plsX (LL0070), UniProt Q9CJC7, EC 2.3.1.274
  a fatty acyl-[ACP] + phosphate = an acyl phosphate + holo-[ACP] [RHEA:42292]
  Location: Cytoplasm
  Evidence for the pathway: by sequence model
Member: Glycerol-3-phosphate acyltransferase, gene plsY (LL0978), UniProt Q9CGW4, EC 2.3.1.275
  an acyl phosphate + sn-glycerol 3-phosphate = a 1-acyl-sn-glycero-3-phosphate + phosphate [RHEA:34075]
  Location: Cell membrane; Multi-pass membrane protein
  Function: Catalyzes the transfer of an acyl group from acyl-phosphate (acyl-PO(4)) to glycerol-3-phosphate (G3P) to form lysophosphatidic acid (LPA). This enzyme utilizes acyl-phosphate as fatty acyl donor, but not acyl-CoA or acyl-ACP.
  Evidence for the pathway: by sequence model
